Pathway figure: This schematic diagram delineates the core mechanistic framework of ferroptosis, encompassing the pivotal processes of iron metabolism, lipid peroxidation, and cellular antioxidant defense
Paper: Ferroptosis in Parkinson’s disease: a review of molecular mechanisms and emerging therapeutic strategies. Lingling Wang, et al. Front Neurosci. 2026 Feb 20;20(NA). PMC12963228, F2
Candidate Homo sapiens genes, from OCR of the figure and alias matching: TF, CP, ACSL4, SLC7A11, LPCAT3, GPX4
Candidate Mus musculus genes, from OCR of the figure and alias matching: Cp, Acsl4, Slc7a11, Lpcat3, gs, Gs, Gpx4

Caption: This schematic diagram delineates the core mechanistic framework of ferroptosis, encompassing the pivotal processes of iron metabolism, lipid peroxidation, and cellular antioxidant defense. Intracellular iron accumulation is initiated by transferrin (TF)-bound iron uptake, with ferroportin (FPN) facilitating iron export. Labile Fe2+ catalyzes the generation of ROS via the Fenton reaction with hydrogen peroxide (H2O2), thereby initiating lipid peroxidation. The peroxidation-susceptible lipid pool is shaped by ACSL4 and LPCAT3, which sequentially activate and incorporate PUFAs into membrane phospholipids (PL-PUFAs). These PL-PUFAs are subsequently oxidized by lipoxygenases (e.g., 12/15-LOX) to form lipid hydroperoxides (PL-PUFAs-OOH), the terminal executors of ferroptotic cell death. Cellular protection against ferroptosis is primarily mediated by the System Xc–GSH–GPX4 axis. The System Xc− antiporter, comprising subunits SLC7A11 and SLC3A2, imports extracellular cystine in exchange for glutamate. This cystine is reduced to cysteine, a rate-limiting precursor for the synthesis of glutathione (GSH). Glutathione synthetase (GS) then catalyzes GSH formation. GPX4 utilizes GSH as a cofactor to reduce cytotoxic lipid hydroperoxides to inert alcohols, thereby safeguarding membrane integrity. The glutathione redox cycle is maintained by glutathione reductase (GR), which regenerates GSH from its oxidized form (GSSG) using NADPH. In parallel, a GPX4-independent pathway orchestrated by FSP1 suppresses ferroptosis. FSP1 catalyzes the regeneration of ubiquinol (CoQ10-H2) from ubiquinone (CoQ10), which acts as a lipophilic radical-trapping antioxidant within the plasma membrane to halt the propagation of lipid peroxidation. This figure was created using Figdraw (https://www.figdraw.com). TF, transferrin; TfR, transferrin receptor; Fe3+, ferric iron; Fe2+, ferrous iron; FPN, ferroportin; PUFAs: polyunsaturated fatty acids; ACSL4: acyl-CoA synthetase long-chain family member 4; LPCAT3, lysophosphatidylcholine acyltransferase 3; PL-PUFAs: phospholipid-polyunsaturated fatty acids; 12/15-LOX, 12/15-lipoxygenase; ROS, reactive oxygen species; CoQ10, coenzyme Q10; FSP1, ferroptosis suppressor protein-1; CoQ10-H2, reduced coenzyme Q10; SLC7A11, solute carrier family 7 member 11; GCL, γ-glutamyl cysteine ligase; Y-GC, gamma-glutamylcysteine synthetase; GS, glutathione synthetase; GPX4, glutathione peroxidase 4; GSSG, glutathione; GR, glutathione reductase; GSH, glutathione; NADPH, nicotinamide adenine dinucleotide phosphate; Se, selenium
